Schematic representation of the model for stasis-induced, developmental, induction of the heat shock regulon
Bacterial senescence: stasis results in increased and differential oxidation of cytoplasmic proteins leading to developmental induction of the heat shock regulon. Sam Dukan, et al. Genes Dev. 1998 Nov 1;12(21):3431-3441. PMC317226, F7

Schematic representation of the model for stasis-induced, developmental, induction of the heat shock regulon. The model is very much the same as the proposed signal-response transduction pathway for heat shock induction presented by with the addition of DnaJ, DnaK, and GrpE, as negative modulators of the response (for review, see ; ). Central to this model is that the heat shock proteins DnaJ, DnaK, and GrpE, have dual functions; one is to aid refolding of denatured or misfolded proteins and the other is to promote proteolytic degradation of the heat shock regulator σ32. An increase in the cellular level of denatured proteins as a consequence of heat or ethanol treatment will sequester the DnaJ, DnaK, and GrpE components (provided at least one of them is limiting) through binding to their denatured substrate. This will allow stabilization of σ32, which will trigger increased transcription of the heat shock genes (e.g., ). During stasis, we propose that oxidative damage of target proteins will similarly sequester these heat shock modulators allowing induction of the regulon. This notion is supported by the fact that heat shock induction is markedly suppressed by overproducing SodA during stasis. In addition, the fact that DnaK appears to be specifically sensitive to oxidative carbonylation opens up the possibility that oxidative damage of DnaK itself may be involved in stasis-induced heat shock gene expression. Presumably, oxidation of DnaK will destroy or reduce its ability to participate in the degradation of σ32 which, in turn, will activate heat shock promoters.
